MNXR155347: CPS synthase complex LLA specific

Reaction: Polysaccharide units Lactis specific (MNXM1092062) + 2 UDP (MNXM1102128) + UMP (MNXM1104823) + dTDP (MNXM152) = DTDP 6 deoxy L mannose (MNXM1092926) + UDP-alpha-D-galactose (MNXM1104754) + 2 UDP-alpha-D-glucose (MNXM1364019) + 4 H2O (WATER)
Not balanced or not checked.

The same reaction in each source database:
- BiGG CPSS_LLA (CPS synthase complex LLA specific): DTDP C10H13N2O11P2 + 5 H+ + 2 UDP C9H11N2O12P2 + UMP C9H11N2O9P + Polysaccharide units Lactis specific = 4 H2O H2O + 2 UDPglucose + UDPgalactose + DTDP 6 deoxy L mannose
